Reaction: a 14alpha-methyl steroid (MNXM114609) + 6 a reduced ferredoxin [iron-sulfur] cluster (MNXM169) + 3 O2 (MNXM735438) = a Delta(14) steroid (MNXM114633) + 6 an oxidized ferredoxin [iron-sulfur] cluster (MNXM178) + formate (MNXM39) + 4 H2O (WATER)
Not balanced or not checked.
Compounds:
- a 14alpha-methyl steroid (MNXM114609; chebi:138029), C20H33*, charge 0, SMILES [*]C1CC[C@@]2(C)C3CCC4CCCCC4(C)C3CCC12C
- a reduced ferredoxin [iron-sulfur] cluster (MNXM169; metacycM:Reduced-ferredoxins), Fe2S2*8, charge 1, SMILES [*][*][Fe+2]1([*][*])[S-2][Fe+3]([*][*])([*][*])[S-2]1
- O2 (MNXM735438; chebi:15379), O2, charge 0, SMILES O=O
- a Delta(14) steroid (MNXM114633; chebi:138031), C19H29*, charge 0, SMILES [*]C1CC=C2C3CCC4CCCCC4(C)C3CCC21C
- an oxidized ferredoxin [iron-sulfur] cluster (MNXM178; metacycM:Oxidized-ferredoxins), Fe2S2*8, charge 2, SMILES [*][*][Fe+3]1([*][*])[S-2][Fe+3]([*][*])([*][*])[S-2]1
- formate (MNXM39; chebi:15740), CHO2, charge -1, SMILES [H]C(=O)[O-]
- H2O (WATER; mnx:WATER), H2O, charge 0, SMILES [H]O[H]

The same reaction in each source database:
- MetaCyc: a 14alpha-methylsteroid + 3 dioxygen + 6 a reduced ferredoxin [iron-sulfur] cluster + 5 H+ => a Delta14steroid + formate + 4 H2O + 6 an oxidized ferredoxin [iron-sulfur] cluster

Names: sterol 14alpha-demethylase (ferredoxin)
EC numbers: 1.14.15.36 (sterol 14alpha-demethylase (ferredoxin))
Source identifiers: MetaCyc RXN-20136
MetaNetX MNXR164609
